Organism: Homo sapiens
Source: DisGeNet, disease

Members (6):
MYH3, NALCN, PIEZO2, TNNI2, TNNT3, TPM2

Category: ARTHROGRYPOSIS, DISTAL, TYPE 2B